Regulon: MSS11 regulon
Organism: Saccharomyces cerevisiae S288c
Source: YEASTRACT+
Targets: 727 genes: 102 with DNA binding evidence, 640 with expression evidence, 15 with both
Sign: positive means that the factor raises the gene's expression
Systematic name: YMR164C
Product: Mss11p

Chip-on-chip (direct evidence; Lee 2002, PMID 12399584). Strain S288c. Condition: YPD medium; mid-log phase. Genes bound (20):
VBA4, ORC6, RPE1, YJL118W, URB2, NUP85, LAC1, CAP1, CHA4, RTT106, YNL205C, SPS18, SPS19, DIB1, MDM36, SPN1, TOM5, MSS18, RPL23A, AAR2

Chip-on-chip (direct evidence; Harbison 2004, PMID 15343339). Strain S288c. Genes bound (25):
YBR184W, ADH7, AAD3, YDL062W, HIM1, BRR6, THG1, ERG1, YGR176W, YIL141W, AXL2, RSC4, RSC58, CBF5, YMR103C, SIP3, FOL1, REX4, AVO1, ATP19, YOR082C, LPX1, SKS1, YPL025C, RMI1

Chip-on-chip (direct evidence; Workman 2006, PMID 16709784). Strain S288c. Genes bound (18):
ENP1, RSA4, TMA17, SYO1, CYC7, NUG1, BEM2, OLE1, YGR079W, NOP7, NSR1, DBP8, DCS2, NOC2, RPA190, MRD1, ATG8, URA7

RT-PCR - wt vs mutant promoter sequence (direct evidence; Bester 2012, PMID 22384390). Strain S288c. Condition: Minimal medium; mid-log phase. Genes positively regulated (2):
NCA3, FLO1

Multiplex calling card analysis (direct evidence; Mayhew 2014, PMID 25009286). Strain S288c. Condition: Nitrogen starvation. Genes bound (1):
FLO11

ChIP-exo (direct evidence; Rossi 2021, PMID 33692541). Strain BY4741. Condition: YPD medium, 25.C. Genes bound (36):
TEF2, GAL3, SNQ2, GIC2, API2, SNA2, ANP1, UTR5, HYP2, MIT1, YER158C, BRP1, CAX4, RGI2, VHR1, HXT9, RSM7, YJR115W, YKL097C, CWP2, YKR041W, UTH1, CCW12, FKS1, SOK2,
PCL1, HXT17, MAN2, ATG40, PDR5, ENV9, SRL1, YBL029C-A, YDR524C-B, YGR035W-A, YIR018C-A

lacZ - wt vs TF overexpression (indirect evidence; Gagiano 1999, PMID 10515942). Strain S288c. Condition: SCGE (3% glycerol 3% ethanol) medium. Genes positively regulated (2):
FLO11, STA2

Northern blot - wt vs TF overexpression (indirect evidence; van Dyk 2005, PMID 15466424). Strain S288c. Condition: SCD medium. Genes positively regulated (1):
FLO11

lacZ - wt vs TF mutant (indirect evidence; Kim 2004, PMID 15485921). Strain S288c. Condition: Medium 2%glycerol-ethanol. Genes positively regulated (1):
STA1

Northern blot - wt vs TF overexpression (indirect evidence; Bester 2006, PMID 16568252). Strain S288c. Condition: cells grown to stationary phase in synthetic medium. Genes positively regulated (2):
FLO11, FLO1

Northern blot - wt vs TF mutant (indirect evidence; Barrales 2008, PMID 18202364). Strain S288c. Condition: YPD medium; mid-log phase. Genes positively regulated (1):
FLO11

lacZ - wt vs TF mutant (indirect evidence; Furukawa 2009, PMID 19889095). Strain S288c. Condition: YPD medium; mid-log phase. Genes positively regulated (1):
AQY2

RT-PCR - wt vs TF mutant (indirect evidence; Xu 2010, PMID 20228058). Strain S288c. Condition: Filamentous growth - cells grown under conditions that induce filamentous growth (standard growth medium supplemented with 1% butanol for 6 h). Genes positively regulated (1):
PUN1

RT-PCR - wt vs TF mutant (indirect evidence; Chavel 2010, PMID 20333241). Strain SIGMA1278b. Condition: wt vs DELTAmss11: total RNA was isolated from 25 ml cultures grown in YEP GAL for 8h. Genes negatively regulated (1):
FLO11

Microarray analysis - wt vs TF mutant (indirect evidence; Reimand 2010, PMID 20385592). Strain S288c. Condition: YPD medium; mid-log phase. Genes positively regulated (1):
YML094C-A

Microarray analysis - TF Over-expression vs WT (indirect evidence; Bester 2012, PMID 22384390). Strain S288c. Condition: Yeast grown in 5 mL (test tubes on rotary wheel) synthetic dropout media (YNB) with 2% glucose (SCD media) at 30 °C to early stationary phase (OD600   ̴ 1-2). Transcription factor gene overexpression. Genes positively regulated (29):
FLO9, MET8, AAG1, RPN6, REG1, GIS1, CDC37, MTH1, HXT7, PKH3, MXR1, PMC1, MUP1, MUP3, HXT4, RPC10, YJL218W, SUL2, MET17, RPM2, AMD1, SPG4, KRE1, MET2, DUG3,
PKH2, TIR2, CLN3, FLO1

Microarray analysis - wt vs TF overexpression (indirect evidence; Bester 2012, PMID 22384390). Strain S288c. Condition: Minimal medium; mid-log phase. Genes negatively regulated (15):
ARP10, FHN1, PAN5, DSE2, BAR1, ASG7, PIR5, MIF2, ATR2, PEX11, CIM1, SPO19, ISR1, REP1, GAL10

Microarray analysis - wt vs TF mutant (indirect evidence; Bester 2012, PMID 22384390). Strain S288c. Condition: Minimal medium; mid-log phase. Genes positively regulated (6):
YAP6, ECM34, TIR3, FLO11, HMS1, CMR3

Microarray analysis - wt vs TF mutant (indirect evidence; Judeh 2013, PMID 23268448). Strain S288c. Condition: nitrogen stress. Genes negatively regulated (7):
NRE1, YML131W, NDE1, YOL057W, EEB1, YBL083C, GAL7

RT-PCR - wt vs TF mutant (indirect evidence; Johnson 2014, PMID 24603354). Strain S288c. Condition: standard media SC and conditions of low nitrogen coupled with glucose limitation SLALD media. Genes positively regulated (1):
SKS1

Northern blot - wt vs TF mutant (indirect evidence; Scherz 2014, PMID 25009170). Strain S288c. Condition: DELTAmss11 grown for 96 hr in square 120-mm · 120-mm Petri dishes in Synthetic complete (SC) media and amino acids: adenine sulfate 20 mg/liter; uracil 38 mg/liter; Lhistidine 38 mg/liter; L-arginine 38 mg/liter; L-tryptophan 38 mg/liter; L-methoinine 38 mg/liter; L-tyrosine 15 mg/liter; L-leucine 57 mg/liter;L-isoleucine 57 mg/liter; L-lysine 57 mg/liter; L-phenylalanine 48 mg/liter; L-valine 57 m. Genes positively regulated (1):
FLO11

Enzyme activity - wt vs TF mutant (indirect evidence; Webber 1997, PMID 9342405). Strain S288c. Condition: SCSG medium (0.67% yeast nitrogen base without amino acids, 2% starch, 0.05% glucose and all required growth factors). Genes positively regulated (1):
STA2

Microarray analysis - WT vs TF Deletion (indirect evidence; Reimand 2010, PMID 20385592). Strain BY4741; S288C; R1158. Condition: Standard YPD conditions Dataset ewxtracted from The Longhorn Array Database (LAD). Transcription factor gene deletion. Genes negatively regulated (50):
PHO5, BSD2, PHO89, HXT3, SPC110, PHO8, FCY21, YFL032W, DUG1, HUR1, OLE1, UGA1, GSC2, HXT1, KOG1, CPS1, CBF1, APE1, YSR3, PTR2, YEH1, SHM2, GAL2, ICT1, SLS1,
YLR156W, YLR161W, YLR232W, NTE1, YMR007W, RCH1, GCV2, HOR7, BOR1, NPR1, AAH1, MNT4, AUS1, GLO4, WTM1, MCH5, KRE5, PYK2, PEP4, SUR1, FUI1, TAT1, KHA1, NET1, AAP1

Microarray analysis - WT vs TF Deletion (indirect evidence; Reimand 2010, PMID 20385592). Strain BY4741; S288C; R1158. Condition: Standard YPD conditions Dataset ewxtracted from The Longhorn Array Database (LAD). Transcription factor gene deletion. Genes positively regulated (246):
FES1, OPY1, CDC28, ARL1, RPS6B, RPS9B, RIB5, DPB3, CHA1, APA1, RRP7, RVS161, YDL241W, SCM3, RDI1, RPL13A, RPL31A, UBC9, EMC10, GRX3, RUB1, CTH1, HMO1, YDR209C, HTA1,
TIM11, FCF1, RPS17B, VMA8, SMB1, CHZ1, RPL34A, YER079W, UBC6, RPS26B, TMT1, RPL22B, SMX2, MDJ1, RPN11, RPL29, EMC4, MLC1, RPL28, YGK1, RPL24A, EFM5, VMA7, THG1, RPS25A,
RPL11B, RRP46, RPS23A, PRE9, LSB1, YGR137W, BTN2, RPL24B, CLC1, SKI6, ZPR1, PUP2, FOL2, RTT102, CAB4, GOS1, RPS20, RPL27A, ARD1, ARG4, CUP1-1, CUP1-2, RPN10, REV7, TPM2,
LYS12, SEC28, ARC15, RPL34B, PCL7, AGE2, EMC5, URM1, STS1, REE1, BUD19, SFH5, LSM1, YJR087W, YRA2, ADD66, YKT6, ELF1, RPS27A, OAC1, VPH2, CWP1, ATP7, CAP1, SFT1,
RPC37, RPL15A, COX12, MLO50, RPL22A, BUD28, SPC3, RPL10, YLR076C, RNH203, RPS31, DPH5, TOS4, HCR1, CPR6, GPN3, TMA7, RPS30A, COQ11, SEC72, YLR294C, ATP14, RPL38, RPS25B, BER1,
URA4, RPN13, RPS1A, GIM5, BET5, RPL6A, RPS1B, RPS17A, CCS1, ABF2, SDD2, MED11, RPL15B, RPL13B, MSS11, FPY1, HSC82, RPL36A, TAF9, TIF11, PRE5, YMR321C, RFA2, ZIM17, RPS19B,
HCH1, PDR17, GIS2, SUI1, SSU72, RHO5, RPL42A, CUZ1, YNL150W, YNL108C, OCA1, RPS7B, RPL9B, YDJ1, YNL058C, OCA2, NCE103, HHT2, HHF2, SIS1, CPR8, AIF1, DCP1, RIB4, CDC33,
RPL25, RPS19A, MDY2, ZEO1, WRS1, RFC4, PRE6, OPI10, SFM1, STI1, CKB2, HIS3, YOR203W, RPB10, YOR225W, ISU2, NAT5, RPN8, CAF20, YOR277C, MUM3, MBF1, SNC2, SNX3, SCP1,
SAM4, RPL36B, HSP82, SUI3, CHP1, ETL1, OXR1, CBC2, TAF14, SPC29, TFB2, IDI1, PEX25, CAR1, INA17, RPS6A, RPS9A, RPL21B, ATP4, YPL071C, MET31, YFS1, SWI1, ATP20, BRR1,
ARO7, FCY1, SPE3, LTP1, EFB1, RPL32, IAI11, SEC17, YBL028C, RPL19B, LSM2, POP8, HTA2, HHF1, HHT1, TIP1, UBC4, RPL19A, RFC5, YBR219C, LYS20

Microarray analysis - wt vs TF overexpression (indirect evidence; Bester 2012, PMID 22384390). Strain S288c. Condition: Minimal medium; mid-log phase. Genes positively regulated (38):
YAL065C, HXT15, RAD59, PRM7, HEM13, MET32, HXT6, DSF1, TIR1, YFL051C, MPO1, RTA1, YHR112C, YHR213W, PDR11, OPT1, DAN1, HXT16, YKL202W, MNN4, HAP4, MMP1, CPR6, GRX8, HXT2,
ISF1, ADG3, YMR317W, YNL276C, ATO2, RCF2, MAN2, TIR4, RMI1, YPR196W, CYS3, YAR062W, YAR064W

Microarray analysis - TF Over-expression vs WT (indirect evidence; Bester 2012, PMID 22384390). Strain S288c. Condition: Yeast grown in 5 mL (test tubes on rotary wheel) synthetic dropout media (YNB) with 2% glucose (SCD media) at 30 °C to early stationary phase (OD600   ̴ 1-2). Transcription factor gene overexpression. Genes negatively regulated (80):
SIF2, YMC2, ADH5, EXO5, TYR1, TAF5, BEM1, FRM2, GLE1, PCL2, MCH1, NSI1, PDC2, MSC2, TFB1, PFA5, LCD1, PAC2, YEN1, FLO8, COG3, FMP32, GYP8, SAD1, HIS2,
MNT2, SNU71, YGR035C, NAT2, APL6, YHR140W, PAN6, CST6, RCY1, ELO1, RAV1, KCH1, YMR1, NNF1, IBA57, SRY1, APN1, VMA5, OSH6, NFG1, RCK2, PDR8, MMS22, SSQ1, CNA1,
TAF8, MFT1, CAT2, NSE5, RNA14, CEP3, PDR16, MGS1, MFA2, SAL1, MSG5, YNL046W, ASI3, PPG1, ORT1, ODC2, APC5, FSF1, COT1, PDR10, UBC11, MMT2, ETL1, CIT3, ANT1,
YPR148C, FUN26, LDB7, COQ1, TAX4

Microarray analysis - wt vs TF mutant (indirect evidence; Judeh 2013, PMID 23268448). Strain S288c. Condition: nitrogen stress. Genes positively regulated (179):
FLO9, MEC1, AAG1, GLK1, LEU2, SGF29, BPH1, BUD5, ATG15, CDC39, YCR101C, RDS1, COS7, FMP45, UGA4, UGA3, CMR1, TRM3, VTC5, DNF2, INO2, ECM18, NUM1, SWR1, HKR1,
GPI19, YDR444W, TOM1, JIP4, PAC11, GEA2, MMS21, SRB4, PET122, OTU1, HAC1, FAB1, PHO4, YPS5, ZRT1, FZF1, VAM7, NCS6, GCN1, NUP49, FLC3, SPC105, RIM8, LEU1, PRP18,
GSC2, UTP22, TEL2, CCH1, SLH1, YOR1, ARN1, ECM29, WSC4, MCO14, MYO1, PAL2, TRA1, YPT35, PTH1, BAT1, FLO5, VTH1, AXL2, MET18, SDS3, TIR3, EGH1, RPR2, FLO11,
YPS6, VTH2, PRM10, BBC1, MPS3, NUP85, TOR1, BUD4, YMR1, DAL5, YJR154W, COS5, PTK1, FAS1, PIR3, APE2, OAC1, YJU2, TEF4, OAR1, MMO1, MLP1, FLO10, ENT4, SPA2,
AFB1, FRE8, KIN2, CDD1, RCK2, NKP2, FKS1, ILV5, ATP10, VIP1, DCK1, TUS1, SEN1, FMP27, IMD4, LFT1, SPT5, RIM9, YMR084W, CTF13, YPK2, SIP5, MSS11, RGM1, ERG12,
ESC1, GTO3, HSH155, FKS3, POP3, POL2, FOL1, YNL194C, APC1, VAC7, PPG1, NOG2, BSC5, COS10, PPM2, IRA2, RTG1, AUS1, CIN5, SLD7, WHI5, YVC1, RPT5, BAG7, PDR5,
YPK9, CPA1, KRE5, RPA190, SAM3, NSL1, FAS2, ATG29, SEC16, CTF19, CHL1, NCR1, CMR3, YPR089W, DBF20, HOB2, MAY24, MMS1, NUT2, FRT2, TFC3, FLO1, YAR066W, NUP170, AAR2,
BAP2, PFF1, ECM33, NFT1
